# SIRPA (signal regulatory protein alpha)

Organism: Homo sapiens
Source: PhosphoSitePlus regulatory sites

Modified sites with a known effect (4):
- Y429 phosphorylation: QDTNDITyADLNLPK | function: molecular association, regulation; phosphorylation | process: cell motility, induced; cell growth, induced; signaling pathway regulation | protein binding: SHP-2 (induced); SHP-1 (induced) | note: regulation TLR3/4-dependent cytokine production pathway; induces phosphorylation of MAPK, regulates SHPS-1 signaling; Mutation of these 4 tyrosines does not affect JAK2 binding.  However, overexpression of the WT SHPS1 but not the 4 tyrosine to phenylalanine mutation reduces tyrosine phosphorylation of Jak2, STAT5B, and STAT3 and activation of Erk1/2 in response to growth hormone.  Does not affect STAT3 tyrosine phosphorylation in response to LIF agonist. | PMID 10842184; 18233962; 21799000
- Y453 phosphorylation: EPNNHTEyASIQTSP | function: molecular association, regulation; phosphorylation | process: cell motility, induced; cell growth, induced; signaling pathway regulation | protein binding: SHP-2 (induced); SHP-1 (induced) | note: regulation TLR3/4-dependent cytokine production pathway; induces phosphorylation of MAPK, regulates SHPS-1 signaling; Mutation of these 4 tyrosines does not affect JAK2 binding.  However, overexpression of the WT SHPS1 but not the 4 tyrosine to phenylalanine mutation reduces tyrosine phosphorylation of Jak2, STAT5B, and STAT3 and activation of Erk1/2 in response to growth hormone.  Does not affect STAT3 tyrosine phosphorylation in response to LIF agonist. | PMID 10842184; 18233962; 21799000
- Y470 phosphorylation: ASEDTLTyADLDMVH | function: molecular association, regulation; phosphorylation | process: cell motility, induced; cell growth, induced; signaling pathway regulation | protein binding: CTK (induced); SHP-2 (induced); SHP-1 (induced) | note: regulation TLR3/4-dependent cytokine production pathway; Mutation of these 4 tyrosines does not affect JAK2 binding.  However, overexpression of the WT SHPS1 but not the 4 tyrosine to phenylalanine mutation reduces tyrosine phosphorylation of Jak2, STAT5B, and STAT3 and activation of Erk1/2 in response to growth hormone.  Does not affect STAT3 tyrosine phosphorylation in response to LIF agonist.; induces phosphorylation of itself at Y429 and Y453, and of MAPK, regulates SHPS1- signaling | PMID 10842184; 18233962; 21799000
- Y496 phosphorylation: PEPSFSEyASVQVPR | function: molecular association, regulation; phosphorylation | process: cell motility, induced; cell growth, induced; signaling pathway regulation | protein binding: CTK (induced); SHP-2 (induced); SHP-1 (induced) | note: regulation TLR3/4-dependent cytokine production pathway; Mutation of these 4 tyrosines does not affect JAK2 binding.  However, overexpression of the WT SHPS1 but not the 4 tyrosine to phenylalanine mutation reduces tyrosine phosphorylation of Jak2, STAT5B, and STAT3 and activation of Erk1/2 in response to growth hormone.  Does not affect STAT3 tyrosine phosphorylation in response to LIF agonist.; induces phosphorylation of itself at Y429 and Y453, and of MAPK, regulates SHPS1- signaling | PMID 10842184; 18233962; 21799000

Protein type: Cell adhesion; Cell surface; Membrane protein, integral; Motility/polarity/chemotaxis; Receptor, misc.
UniProt: P78324
